Organism: Clostridioides difficile (strain CD3)

Member: Bilirubin reductase, gene bilR, UniProt P0DXD0, EC 1.3.-.-
  (4Z,15Z)-bilirubin IXalpha + 4 AH2 => urobilinogen + 4 A [RHEA:79055] PMID:38172624
  (4Z,15Z)-mesobilirubin IXalpha + 2 AH2 => urobilinogen + 2 A [RHEA:79063] PMID:38172624
  Cofactors: FMN, [4Fe-4S] cluster
  Evidence for the pathway: experimental (PMID:38172624)
Member: Flavodoxin-like domain-containing protein BilS, gene bilS, UniProt P0DXD1
  Function: Together with BilR, catalyzes reduction of mesobilirubin and/or bilirubin to urobilinogen, a key step during heme degradation (PubMed:38172624). BilS is probably involved in electron transfer for the bilirubin reductase BilR (PubMed:38172624).
  Evidence for the pathway: experimental (PMID:38172624)

Pathway: protoheme degradation (porphyrin-containing compound metabolism) in Clostridioides difficile (strain CD3).
